1,2-propanediol degradation in Citrobacter koseri (strain ATCC BAA-895 / CDC 4225-83 / SGSC4696)

Class: Polyol metabolism

Member: Phosphate propanoyltransferase, gene pduL (CKO_00789), UniProt A8AEM8, EC 2.3.1.222
  propanoyl-CoA + phosphate = propanoyl phosphate + CoA [RHEA:28046]
  Cofactors: Zn(2+)
  Location: Bacterial microcompartment
  Function: Involved in 1,2-propanediol (1,2-PD) utilization within the bacterial microcompartment (BMC) dedicated to 1,2-PD degradation by catalyzing the conversion of propanoyl-CoA to propanoyl-phosphate.
Member: Propionate kinase, gene pduW (CKO_00779), UniProt A8AEL8, EC 2.7.2.15
  propanoate + ATP = propanoyl phosphate + ADP [RHEA:23148]
  Location: Cytoplasm
  Evidence for the pathway: curator inference
